Rap1gap (MGI:MGI:109338)
GO-CAM causal activity model. Organism: Mus musculus.

Annotated activities:
- Rap1gap acts causally upstream of or within positive regulation of cell-cell adhesion [PMID 24803656]
- Rap1gap acts causally upstream of or within positive regulation of cell-cell adhesion (occurs in Sertoli cell) [PMID 24803656]
- Rap1gap acts causally upstream of or within positive regulation of phagocytosis [PMID 24803656]
- Rap1gap acts causally upstream of or within positive regulation of phagocytosis (occurs in Sertoli cell) [PMID 24803656]
- Rap1gap has protein binding; input Mex3b [PMID 24803656]